a cis,cis-delta13,25-C44:2-[acp] (cpd28397) in ModelSEED biochemistry

formula C58H108N3O9PR2S, charge 0; SMILES *[NH2+][C@@H](COP(=O)([O-])OCC(C)(C)[C@@H](O)C(=O)NCCC(=O)NCCSC(=O)CCCCCCCCCCC/C=C\CCCCCCCCCC/C=C\CCCCCCCCCCCCCCCCCC)C(*)=O

Synonyms: cis-cis-D13-25-C44-2-ACPs

MetaCyc cis-cis-D13-25-C44-2-ACPs

Formed in:
- NADH + H+ + a trans-delta2-cis,cis-delta13,25-C44:3-[acp] <=> NAD + a cis,cis-delta13,25-C44:2-[acp] (rxn26628, EC 1.3.1.10)
Consumed in:
- Malonyl-acyl-carrierprotein- + a cis,cis-delta13,25-C44:2-[acp] <=> CO2 + Holo-ACP-Synthases + a cis,cis-delta15,27-3-oxo-C46:2-[acp] (rxn26654, EC 2.3.1.179)
- Malonyl-acyl-carrierprotein- + a cis,cis-delta13,25-C44:2-[acp] <=> CO2 + ACP + a cis,cis-delta15,27-3-oxo-C46:2-[acp] (rxn48020)